UDP-N-acetyl-alpha-D-glucosamine biosynthesis in Synechococcus sp. (strain RCC307)

Class: Nucleotide-sugar biosynthesis

Sub-pathway: N-acetyl-alpha-D-glucosamine 1-phosphate from alpha-D-glucosamine 6-phosphate (route II)
Step 2 of 2: Bifunctional protein GlmU, gene glmU (SynRCC307_1148), UniProt A5GT42, EC 2.7.7.23, 2.3.1.157
  alpha-D-glucosamine 1-phosphate + acetyl-CoA = N-acetyl-alpha-D-glucosamine 1-phosphate + CoA + H(+) [RHEA:13725]
  N-acetyl-alpha-D-glucosamine 1-phosphate + UTP + H(+) = UDP-N-acetyl-alpha-D-glucosamine + diphosphate [RHEA:13509]
  Cofactors: Mg(2+)
  Location: Cytoplasm
  Function: Catalyzes the last two sequential reactions in the de novo biosynthetic pathway for UDP-N-acetylglucosamine (UDP-GlcNAc). The C-terminal domain catalyzes the transfer of acetyl group from acetyl coenzyme A to glucosamine-1-phosphate (GlcN-1-P) to produce N-acetylglucosamine-1-phosphate (GlcNAc-1-P), which is converted into UDP-GlcNAc by the transfer of uridine 5-monophosphate (from uridine 5-triphosphate), a reaction catalyzed by the N-terminal domain.
  Evidence for the pathway: by sequence model

Sub-pathway: UDP-N-acetyl-alpha-D-glucosamine from N-acetyl-alpha-D-glucosamine 1-phosphate
Step 1 of 1: Bifunctional protein GlmU, gene glmU (SynRCC307_1148), UniProt A5GT42, EC 2.7.7.23, 2.3.1.157
  alpha-D-glucosamine 1-phosphate + acetyl-CoA = N-acetyl-alpha-D-glucosamine 1-phosphate + CoA + H(+) [RHEA:13725]
  N-acetyl-alpha-D-glucosamine 1-phosphate + UTP + H(+) = UDP-N-acetyl-alpha-D-glucosamine + diphosphate [RHEA:13509]
  Cofactors: Mg(2+)
  Location: Cytoplasm
  Evidence for the pathway: by sequence model
